Type: peptide

Targets:
C3a receptor [C3AR1] (agonist, full agonist; pIC50 8.7; human; PMID 20527893)
C3a receptor [C3AR1] (agonist, full agonist; pEC50 5.9; human; PMID 20527893)

Ligand: WWGKKYRASKLGLAR